Target: B9D2
Organism: Homo sapiens
Identifier: Q9BPU9
Protein name: B9 domain-containing protein 2

Regulation collected from pathway and interaction resources:
Binding partners, no direction known: B9D1 [HINT, IntAct; PMID 32726168, 33961781]; MKS1 [HINT, IntAct; PMID 32726168, 33961781]

Intercellular roles and location: intracellular